Relations of Homo sapiens LARP4B in Comparative Toxicogenomics Database, through Pathway Commons
This database curates links between chemicals and genes. Its gene-to-gene pairs are inferred by rule, often only because both genes are linked to the same chemical, so the cited papers may not show a direct effect.

LARP4B has its state changed by OGA.
LARP4B is affected by 17beta-estradiol [PMID 19167446]; 2,2',4,4'-Tetrabromodiphenyl ether [PMID 31675489]; 2,4,6-tribromophenol [PMID 31675489]; 2,4-dibromophenyl 2,4,6-tribromophenyl ether [PMID 31675489]; 2-methylcholine [PMID 21179406]; 3,3',5,5'-tetrabromobisphenol A [PMID 31675489]; Aflatoxin B2 alpha [PMID 30157460]; FR900359 [PMID 37730182]; Lactic Acid [PMID 30851411]; Selenium [PMID 19244175]; Silver [PMID 26014281]; Vitamin E [PMID 19244175]; Zinc deficiency [PMID 18593933]; aristolochic acid A [PMID 33212167]; benzo[a]pyrene [PMID 30157460]; benzo[a]pyrene diol epoxide I [PMID 19150397, 20018196]; benzo[e]pyrene [PMID 30157460]; bisphenol A [PMID 28505145, 31601247, 31675489]; caffeine [PMID 35688186]; calcitriol [PMID 12798352]; cisplatin [PMID 27594783]; copper(II) sulfate [PMID 19549813]; coumarin [PMID 35688186]; decabromodiphenyl ether [PMID 31675489]; dicrotophos [PMID 28302478].
LARP4B is affected by doxorubicin [PMID 29803840]; enzyme inhibitor [PMID 23301498]; gemcitabine [PMID 17039268]; ivermectin [PMID 32959892]; lead(0) [PMID 19921347]; methapyrilene [PMID 30157460]; nickel atom [PMID 23195993]; ozone [PMID 35430440]; ribonucleotide; sodium arsenite [PMID 30528433]; valproic acid [PMID 23179753, 25979313].